Candidate Homo sapiens genes, from OCR of the figure and alias matching: CASP14, CASP1, GRIN3A, CASP10, CASP7, CASP8, CASP9, CASP12, MAPK11, GRIN2A, GRIN3B, CASP6, BCL2, CASP4, EIF2AK3, MAPK14, CASP3, GRIN1, CASP5, MAPK13, CASP2, MAPK12, GRIN2D, GRIN2C, GRIN2B

Caption: Glu activates NMDAR, causing an increase in calcium into the cell. Under normal conditions, this leads to a phosphorylation and activation of ERK/MAPK and ultimately cell survival. Bcl2 protein levels are increased, partially explaining the failure to activate caspase 3 and undergo apoptosis in response to excitotoxin. When ERK/MAPK is inhibited with PD98059, this survival pathway is blocked. Caspase 3 activity rises, and the cells undergo apoptosis. The cell signaling pathway connecting NMDAR activity and cell death under conditions of ERK/MAPK inhibition is unknown at present, but it is possible that activation of p38/MAPK as well as reduction in Bcl2 lead to caspase activity and cell death.
Paper: ERK/MAPK Is Essential for Endogenous Neuroprotection in SCN2.2 Cells. Sumedha W. Karmarkar, et al. PLoS One. 2011;6(8):e23493. PMC3157406, F6
Pathway figure: ERK/MAPK Is Essential for Endogenous Neuroprotection in SCN2.2 Cells
